GALNT17
Organism: Homo sapiens
Identifier: Q6IS24
Protein name: Polypeptide N-acetylgalactosaminyltransferase 17

Regulation collected from pathway and interaction resources:
1. AR (Androgen receptor) regulates transcription of GALNT17 [HTRIdb; PMID 20610535]

Intercellular roles and location: intracellular, transmembrane